Organism: Homo sapiens
Source: miRTarBase
Content: experimentally tested microRNA to target interactions; genes are those of the organism named

Repressed targets with strong evidence (3):
- MTDH (metadherin): Luciferase reporter assay, Western blotting, qRT-PCR (site CGUGCC); PMID 36081570
- PCSK9 (proprotein convertase subtilisin/kexin type 9): Western blotting, qRT-PCR (site UAUUGAGCUCUUGUUCCGUGCCA); PMID 33899508
- TMEM63C (transmembrane protein 63C): Luciferase reporter assay, Western blotting, qRT-PCR; PMID 33080601

Weak evidence from HITS-CLIP, PMID 19536157 (1):
- LIPG (lipase G, endothelial type)

Weak evidence from HITS-CLIP, PMID 21572407 (1):
ANKRD36

Weak evidence from HITS-CLIP, PMID 23313552 (4):
EXOSC2 QPCTL RAB13 RAD51

Weak evidence from HITS-CLIP, PMID 23824327 (65):
ACP6, APAF1, APPL1, ATL3, BMERB1, C1QTNF6, CCR6, COL8A1, COMMD9, DCAF7, DSN1, DTD2, EHD2, ERGIC1, FAM217B, GATA6, GGCX, GID4, GLRX2, GPR155, GSDMA, IGF2R, KCNK5, LFNG, LONRF2,
LPAR2, MED28, MOB1A, MTHFD1L, NDRG1, NTPCR, NUDCD2, OPRM1, ORAI2, PAFAH1B2, PAK4, PCDHB11, PRECSIT, PRR23A, PSMB2, RASSF9, RD3, SGPL1, SIK2, SLC1A2, SLC35E2B, SLC38A9, SNAPC3, SPIB, SPTLC3,
SRP19, SRRD, SS18, SSTR2, STRN3, TAF1B, TBCCD1, TMEM216, UGGT1, ULK2, VEZT, XIAP, XKR4, ZNF260, ZNF284

Weak evidence from HITS-CLIP, PMID 27418678 (3):
- RNF149 (ring finger protein 149)
- MIEF1 (mitochondrial elongation factor 1)
- ZFP14 (ZFP14 zinc finger protein)

Weak evidence from HITS-CLIP, PMID 28735896 (1):
- PAOX (polyamine oxidase)

Weak evidence from PAR-CLIP, PMID 20371350 (3):
FMNL3 SKI TET3

Weak evidence from PAR-CLIP, PMID 22012620 (1):
- MCAM (melanoma cell adhesion molecule)

Weak evidence from PAR-CLIP, PMID 22291592 (1):
PRMT3

Weak evidence from PAR-CLIP, PMID 23446348 (3):
- MGAT4A (alpha-1,3-mannosyl-glycoprotein 4-beta-N-acetylglucosaminyltransferase A)
- ORC5 (origin recognition complex subunit 5)
- RCAN3 (regulator of calcineurin 3)

Weak evidence from PAR-CLIP, PMID 23592263 (5):
ANKRD53, ATP6V0B, CNBP, MID1IP1, WIZ

Weak evidence from PAR-CLIP, PMID 26701625 (8):
- LMNB2 (lamin B2)
- TPI1 (triosephosphate isomerase 1)
- CALM3 (calmodulin 3)
- RCOR1 (REST corepressor 1)
- SLC43A2 (solute carrier family 43 member 2)
- TTYH3 (tweety family member 3)
- ASB16 (ankyrin repeat and SOCS box containing 16)
- SMOX (spermine oxidase)

Weak evidence from PAR-CLIP, PMID 27292025 (15):
- BCKDK (branched chain keto acid dehydrogenase kinase)
- LYN (LYN proto-oncogene, Src family tyrosine kinase)
- MPHOSPH9 (M-phase phosphoprotein 9)
- ZNF226 (zinc finger protein 226)
- AK3 (adenylate kinase 3)
- EMC3 (ER membrane protein complex subunit 3)
- RACGAP1 (Rac GTPase activating protein 1)
- GPSM2 (G protein signaling modulator 2)
- GPR75 (G protein-coupled receptor 75)
- SEC14L4 (SEC14 like lipid binding 4)
- TMED4 (transmembrane p24 trafficking protein 4)
- GEMIN6 (gem nuclear organelle associated protein 6)
- UROS (uroporphyrinogen III synthase)
- PGCKA1 (PDCD10 and GCKIII kinases associated 1)
- PIK3R2 (phosphoinositide-3-kinase regulatory subunit 2)

microRNA: hsa-miR-564
